# TreR regulon

Organism: Staphylococcus saprophyticus subsp. saprophyticus ATCC 15305
Source: RegPrecise 3
Regulator type: Transcription factor
Regulation mode: repressor
Size: 3 genes in 1 operons
Method: comparative genomics reconstruction; positions are relative to the first gene's start codon

Regulated operons:
- treP-treA-treR. Site: AAAACTTGTATAGACAAGTTAT at -67 (score 6.8). Genes: treP (SSP2282): phosphotransferase system trehalose-specific enzyme IIBC component homolog; treA (SSP2281): trehalose-6-phosphate hydrolase; treR (SSP2280): trehalose-6-phosphate-responsive transcriptional regulator.

Biological process: Trehalose utilization
Effector: Trehalose-6-phosphate
Regulator family: GntR/Others
Regulator locus tag: SSP2280
Regulog: TreR - Staphylococcaceae
